Sensor protein qseC (qseC, b3026, UniProt P40719)

Organism: Escherichia coli K-12 MG1655
EC: 2.7.13.3
Location: Cell inner membrane; Multi-pass membrane protein
General function: Signal transduction mechanisms
Specific function: Member of a two-component regulatory system qseB/qseC. Activates the flagella regulon by activating transcription of flhDC. May activate qseB by phosphorylation

Metabolites:
Adenosine triphosphate; ADP

Gene Ontology:
Component: cell part; membrane
Function: adenyl nucleotide binding; adenyl ribonucleotide binding; ATP binding; binding; catalytic activity; kinase activity; molecular transducer activity; nucleoside binding; protein histidine kinase activity; protein kinase activity; purine nucleoside binding; signal transducer activity; transferase activity; transferase activity, transferring phosphorus-containing groups; two-component sensor activity
Process: biological regulation; cellular metabolic process; metabolic process; peptidyl-histidine phosphorylation; phosphate metabolic process; phosphorus metabolic process; phosphorylation; protein amino acid phosphorylation; regulation of biological process; regulation of cellular process; signal transduction

References:
PMID 9278503, PMID 15919996, PMID 16352847, PMID 16738553, PMID 11929534